CNOT10 (CCR4-NOT transcription complex, subunit 10)
Signalling relations curated in SPIKE. Organism: Homo sapiens.

Interacts with: CNOT8 (IP) [PMID 17353931]